Organism: Malacoplasma penetrans (strain HF-2) (Mycoplasma penetrans)

Member: Elongation factor P, gene efp (MYPE1580), UniProt Q8EWP5
  Location: Cytoplasm
  Function: Involved in peptide bond synthesis. Stimulates efficient translation and peptide-bond synthesis on native or reconstituted 70S ribosomes in vitro. Probably functions indirectly by altering the affinity of the ribosome for aminoacyl-tRNA, thus increasing their reactivity as acceptors for peptidyl transferase.
  Evidence for the pathway: by sequence model

Pathway: polypeptide chain elongation (protein biosynthesis) in Malacoplasma penetrans (strain HF-2) (Mycoplasma penetrans).
